# SELENOS
Organism: Homo sapiens
Identifier: Q9BQE4
Protein name: Selenoprotein S

Regulation collected from pathway and interaction resources:
1. AR (Androgen receptor) regulates transcription of SELENOS [HTRIdb; PMID 20610535]
2. FOXP3 (Forkhead box protein P3) regulates transcription of SELENOS [HTRIdb; PMID 20554955]
3. Binding partners, no direction known: KLHDC2 [ELM, HINT; PMID 30526872, 22119785, 33961781]

Intercellular roles and location: intracellular, transmembrane